Citric Acid Cycle in Homo sapiens
Subsystem of Chang2010_Reduced_Kidney_FBA (BioModels MODEL1011080004), a genome-scale metabolic model of Homo sapiens. It holds 7 reactions and 14 genes.

1. Aconitatehydratase (ACONTm), EC 4.2.1.3
   Citrate <-> Isocitrate  (mitochondrion)
   Genes: ACO2

2. Isocitratedehydrogenase(NADP+) (ICDHyrm)
   Isocitrate + NADP+ <-> 2-Oxoglutarate + CO2 + NADPH  (mitochondrion)
   Genes: IDH2

3. 2-oxoglutaratedehydrogenase (AKGDm), EC 1.2.1.52, 1.2.4.2, 1.8.1.4
   2-Oxoglutarate + CoA + NAD+ -> CO2 + NADH + Succinyl-CoA  (mitochondrion)
   Genes: (OGDH) and (DLD and PDHX) and (DLST) or (OGDH) and (DLD and PDHX) and (DLST)

4. Succinate--CoAligase(GDP-forming) (SUCOAS1m), EC 6.2.1.4
   GDP + Phosphate + Succinyl-CoA -> CoA + GTP + Succinate  (mitochondrion)
   Genes: SUCLG1 and SUCLG2

5. succinatedehydrogenase (SUCD1m), EC 1.3.5.1
   FAD + Succinate <-> FADH2 + Fumarate  (mitochondrion)
   Genes: SDHA and SDHD and SDHC and SDHB

6. fumarase,mitochondrial (FUMm), EC 4.2.1.2
   Fumarate + H2O -> L-Malate  (mitochondrion)
   Genes: FH

7. malatedehydrogenase (MDH), EC 1.1.1.299, 1.1.1.37
   L-Malate + NAD+ <-> H+ + NADH + Oxaloacetate  (cytoplasm)
   Genes: MDH1